Pathway figure: High-Resolution Analysis and Functional Mapping of Cleavage Sites and Substrate Proteins of Furin in the Human Proteome
Paper: High-Resolution Analysis and Functional Mapping of Cleavage Sites and Substrate Proteins of Furin in the Human Proteome. Sergey A. Shiryaev, et al. PLoS One. 2013;8(1):e54290. PMC3545927, Figure 6
Automatic matches of the figure's words to Homo sapiens gene names (unchecked): DVL1, SMAD5, SMAD1, SMAD2, SMAD3, PDK1, SMAD4, APC, GSK3B, ALK, FURIN, GATA4, ATF2

Caption: A. Pluripotency in human embryonic stem cells; B. the bone morphogenic protein (BMP) pathway in cardiomyocyte differentiation; C. Notch signaling pathway. Furin substrates are pink.
